MNXR111014: (2R,3R)-flavan-3-ol:NAD+ 3,4-oxidoreductase

Reaction: 2 NADH + 3-hydroxy-2-phenylchromenylium + H(+) = (2R,3R)-Flavan-3-ol + 2 NAD(+)
Mass and charge balanced.
Compounds:
- NADH (MNXM10; chebi:57945), C21H27N7O14P2, charge -2, SMILES NC(=O)C1=CN([C@@H]2O[C@H](COP(=O)([O-])OP(=O)([O-])OC[C@H]3O[C@@H](N4C=NC5=C4N=CN=C5N)[C@H](O)[C@@H]3O)[C@@H](O)[C@H]2O)C=CC1
- 3-hydroxy-2-phenylchromenylium (MNXM14561; chebi:36113), C15H11O2, charge 1, SMILES OC1=C(C2=CC=CC=C2)[O+]=C2C=CC=CC2=C1
- H(+) (MNXM1; mnx:PROTON), H, charge 1, SMILES [H+]
- (2R,3R)-Flavan-3-ol (MNXM1556145; keggC:C22577), C15H14O2, charge 0, SMILES O[C@@H]1CC2=C(C=CC=C2)O[C@@H]1C1=CC=CC=C1
- NAD(+) (MNXM8; chebi:57540), C21H26N7O14P2, charge -1, SMILES NC(=O)C1=CC=C[N+]([C@@H]2O[C@H](COP(=O)([O-])OP(=O)([O-])OC[C@H]3O[C@@H](N4C=NC5=C4N=CN=C5N)[C@H](O)[C@@H]3O)[C@@H](O)[C@H]2O)=C1
EC numbers: 1.3.1.77 (anthocyanidin reductase [(2R,3R)-flavan-3-ol-forming])

The same reaction in each source database:
- KEGG R07351 ((2R,3R)-flavan-3-ol:NAD+ 3,4-oxidoreductase): (2R,3R)-Flavan-3-ol + 2 NAD+ <=> Anthocyanidin with a 3-hydroxy group + 2 NADH + H+
